Organism: Mus musculus

Ligands in cell-cell communication lists:
- Ncam1 (Neural cell adhesion molecule 1): listed by CellChatDB v2, LIANA mouse consensus; NCAM signalling; cell-cell contact; KEGG: mmu04514
- E9QB01: listed by OmniPath ligrecextra

Receptor: Ncam2
Protein name: Neural cell adhesion molecule 2